Organism: Buchnera aphidicola subsp. Acyrthosiphon pisum (strain Tuc7)

Sub-pathway: D-glyceraldehyde 3-phosphate and glycerone phosphate from D-glucose
Step 2 of 4: Glucose-6-phosphate isomerase, gene pgi (BUAPTUC7_567), UniProt B8D894, EC 5.3.1.9
  alpha-D-glucose 6-phosphate = beta-D-fructose 6-phosphate [RHEA:11816]
  Location: Cytoplasm
  Evidence for the pathway: by sequence model
Step 3 of 4: ATP-dependent 6-phosphofructokinase, gene pfkA (BUAPTUC7_300), UniProt B8D7J8, EC 2.7.1.11
  beta-D-fructose 6-phosphate + ATP = beta-D-fructose 1,6-bisphosphate + ADP + H(+) [RHEA:16109]
  Cofactors: Mg(2+)
  Regulation: Allosterically activated by ADP and other diphosphonucleosides, and allosterically inhibited by phosphoenolpyruvate.
  Location: Cytoplasm
  Function: Catalyzes the phosphorylation of D-fructose 6-phosphate to fructose 1,6-bisphosphate by ATP, the first committing step of glycolysis.
  Evidence for the pathway: by sequence model

Sub-pathway: pyruvate from D-glyceraldehyde 3-phosphate
Step 2 of 5: Phosphoglycerate kinase, gene pgk (BUAPTUC7_444), UniProt B8D7Y0, EC 2.7.2.3
  (2R)-3-phosphoglycerate + ATP = (2R)-3-phospho-glyceroyl phosphate + ADP [RHEA:14801]
  Location: Cytoplasm
  Evidence for the pathway: by sequence model
Step 3 of 5: 2,3-bisphosphoglycerate-dependent phosphoglycerate mutase, gene gpmA (BUAPTUC7_299), UniProt B8D7J7, EC 5.4.2.11
  (2R)-2-phosphoglycerate = (2R)-3-phosphoglycerate [RHEA:15901]
  Function: Catalyzes the interconversion of 2-phosphoglycerate and 3-phosphoglycerate.
  Evidence for the pathway: by sequence model
Step 4 of 5: Enolase, gene eno (BUAPTUC7_411), UniProt B8D7U7, EC 4.2.1.11
  (2R)-2-phosphoglycerate = phosphoenolpyruvate + H2O [RHEA:10164]
  Cofactors: Mg(2+)
  Location: Cytoplasm. Secreted. Cell surface
  Function: Catalyzes the reversible conversion of 2-phosphoglycerate (2-PG) into phosphoenolpyruvate (PEP). It is essential for the degradation of carbohydrates via glycolysis.
  Evidence for the pathway: by sequence model

Pathway: glycolysis (carbohydrate degradation) in Buchnera aphidicola subsp. Acyrthosiphon pisum (strain Tuc7).
